Organism: Mus musculus
Source: miRTarBase
Content: experimentally tested microRNA to target interactions; genes are those of the organism named

Weak evidence from HITS-CLIP, PMID 19536157 (2):
E4f1 Zzz3

Weak evidence from HITS-CLIP, PMID 21258322 (165):
Gga2, Mc1r, Zfp811, Mettl21e, Wnt2b, Zfyve27, Trip4, Qng1, Afg3l1, Nwd1, Yeats2, Rhag, Dkc1, Mettl2, Ca5b, Gemin8, Abcd2, Arl16, Gna15, Ccdc167, Lrp2bp, Gabpb2, Sco1, Ca5a, Cpm,
Psmb11, Lrrc8e, Tcea1, Abl2, Zbtb9, Cd22, Asxl2, Rnf168, Usp45, Snx30, Zfp882, Nol10, Hyal1, Adarb1, Kremen2, Rhbdl2, Kcnn1, Il1rl1, Ppp2r3d, Slc6a2, Urb2, H2-T3, Sass6, Ints6, Gnal,
Tprkb, Mrpl45, Pdk1, Zfp607b, Rft1, Ccdc78, Erich1, Pwwp2a, Gpr157, Pkd2, Rmp64, Nav1, Il11, Ftsj1, Zfp329, Slc23a1, Hltf, Emc8, Med16, Ifngr2, Lsm11, Bri3bp, Iigp1c, Tbc1d24, Haus2,
Tmlhe, Dennd4c, Mdp1, Npy1r, Inip, Rangap1, Mysm1, Hecw1, Rmi2, Rab27a, Glrx2, Glyctk, Ubxn8, Magt1, Zfp553, Samd8, Kif5b, Kdsr, Aida, Chic1, F2r, Agtrap, Clmn, Lpl, Elf1,
Csf2rb, Zfp78, A830018L16Rik, Kdm7a, Pik3c2a, Fbxl3, Rp2, Trp53rkb, Nek7, Syt11, B4galt6, Chrnb4, Ubxn2a, Zfp316, Erich5, Cxcl11, Homer2, Mpp7, Auts2, Hykk, Xcr1, Taf1a, Pxmp4, Pigh, Ttc38,
Slc25a34, Mprip, Pdzd2, Ptpn7, Kcnj5, Lsm6, Zfp866, Tns4, Tstd3, Mau2, Slc35g1, Cd300a, Zmym5, Ndufaf7, Zfp933, Btaf1, Ybey, Rpl7l1, Mob4, Tmem245, Mlh3, Camk4, Grm1, Aim2, Trim39,
Chek2, Rprd1a, Ercc4, Cd8b1, Rab27b, Efr3b, Btc, Myo1e, Mrpl19, Pla2g2d, Pbxip1, 4930579G24Rik, Tmem69, Ddx3y, Ogdh

Weak evidence from HITS-CLIP, PMID 23142080 (1):
- Rad51d (RAD51 paralog D)

Weak evidence from HITS-CLIP, PMID 23597149 (2):
Dnlz Peli2

Weak evidence from HITS-CLIP, PMID 25083871 (21):
Timm17b, Zfp397, Gprc5c, Taf1, Ube4a, Zfp111, Uvrag, Htt, Cand2, Mpv17, Lrrc3, Cdc37l1, Prkcb, Gad2, Cycs, Zfp568, Csf3r, Fbxo22, Adsl, Miso1, Epg5

microRNA: mmu-miR-5125
